ythPQ
Bacillus subtilis 168, DBTBS 4.1

Genes
Genes Synonyms Direction Genome position Function COG ID
ythP
- 3071400..3072110 COG1131V
ythQ
- 3070246..3071403 COG4473U

Operon evidence: Genome analysis
Reference: Cao M, et al. (2002), Genbank AF008220

Promoters

Binding factor Regulation Location Absolute position Binding seq.(cis-element) Experimental evidence
SigW Promoter ND 3072128..3072165 GTTAAAGAAACTTTTTTTATTCTATTTCGTAGTAAATT Cao M, et al. (2002): ROMA AR RG
Cao M, et al. (2002): AR

Terminator

Terminator sequence Absolute position Position from stop codon Free energy [kcal/mol] Downstream of
AAAAACCCAAACGGCGACGTTTGGGTTTTTTGGTCTATCCT
     >>>>>>>>    <<<<<<<<
3070222..3070241
5..24
-16.0
ythQ
